Pathway: ergothioneine biosynthesis
Organism: Schizosaccharomyces pombe (strain 972 / ATCC 24843) (Fission yeast)

Class: Amino-acid biosynthesis

Member: Ergothioneine biosynthesis protein 1, gene egt1, UniProt O94632, EC 2.1.1.44, 1.21.3.10
  L-histidine + 3 S-adenosyl-L-methionine = hercynine + 3 S-adenosyl-L-homocysteine + 3 H(+) [RHEA:38471]
  hercynine + L-cysteine + O2 = S-(hercyn-2-yl)-L-cysteine S-oxide + H2O [RHEA:42704]
  Cofactors: Fe(2+)
  Location: Cytoplasm. Nucleus
  Evidence for the pathway: experimental (PMID:24828577)
Member: Hercynylcysteine sulfoxide lyase, gene egt2, UniProt O94431, EC 4.4.1.36
  S-(hercyn-2-yl)-L-cysteine S-oxide + AH2 + H(+) => ergothioneine + pyruvate + A + NH4(+) [RHEA:42688]
  S-(hercyn-2-yl)-L-cysteine S-oxide + H2O => 2-sulfenohercynine + pyruvate + NH4(+) [RHEA:52780]
  Cofactors: pyridoxal 5'-phosphate
  Location: Cytoplasm. Nucleus
  Evidence for the pathway: experimental (PMID:24828577)
